Glyoxylate cycle in Pseudomonas fluorescens

Class: Carbohydrate metabolism

Sub-pathway: (S)-malate from isocitrate
Step 2 of 2: Malate synthase G, gene glcB, UniProt O05137, EC 2.3.3.9
  glyoxylate + acetyl-CoA + H2O = (S)-malate + CoA + H(+) [RHEA:18181]
  Cofactors: Mg(2+)
  Location: Cytoplasm
  Evidence for the pathway: by sequence model
